Relations of Homo sapiens MEST in Comparative Toxicogenomics Database, through Pathway Commons
Pathway Commons computed the links between genes from records about chemicals. Many just mean that two genes share a chemical or a treatment in the cited papers.

MEST has its expression controlled by NOG [PMID 27188386].
MEST is affected by 2,3,7,8-tetrachlorodibenzodioxine [PMID 12377990, 26290441, 32109520]; BKM120 [PMID 36139627]; Bisphenol B [PMID 34186270]; CGP 52608 [PMID 28238834]; Didecyldimethylammonium [PMID 32763356]; N(alpha)-methyl-L-tryptophan [PMID 31054353]; acrolein [PMID 32699268]; aflatoxin B1 [PMID 27153756]; all-trans-retinoic acid [PMID 33167477, 34742744]; alpha-pinene [PMID 32699268]; arsenite(3-) [PMID 23974009]; benzo[a]pyrene [PMID 27901495]; benzo[a]pyrene diol epoxide I [PMID 20382639]; bisphenol A [PMID 29721103, 31601247, 34186270]; cisplatin [PMID 27392435]; copper(II) sulfate [PMID 19549813]; cyclosporin A [PMID 20106945, 25562108]; dexamethasone [PMID 25047013]; diallyl trisulfide [PMID 34995734]; dorsomorphin [PMID 27188386]; doxorubicin [PMID 29803840]; entinostat [PMID 26272509, 27188386]; ethyl methanesulfonate [PMID 23649840]; folic acid [PMID 32241207]; formaldehyde [PMID 23649840].
MEST is affected by fulvestrant [PMID 31601247]; lead diacetate [PMID 25596546]; methyl methanesulfonate [PMID 23649840]; mono(2-ethylhexyl) phthalate [PMID 36695872]; ozone [PMID 32699268]; paracetamol [PMID 29067470]; paraquat [PMID 35182771]; piroxicam [PMID 21858171]; rotenone [PMID 29955902, 32937126]; sotorasib [PMID 36139627]; sunitinib [PMID 31533062]; tert-butyl hydroperoxide [PMID 15336504]; trametinib [PMID 36139627]; valproic acid [PMID 23179753, 25979313, 28001369, 29427782, 37505509]; volatile organic compound [PMID 32699268].
MEST is in a complex with RORA.